MNXR184665: reaction in the MetaNetX namespace

Reaction: N-acetyl-beta-D-galactosamine (MNXM2543) + alpha-L-iduronic acid (MNXM3634) + sulfate (MNXM58) = Dermatan-Sulfate (MNXM737216)
Not balanced or not checked.
Compounds:
- N-acetyl-beta-D-galactosamine (MNXM2543; chebi:28497), C8H15NO6, charge 0, SMILES CC(=O)N[C@@H]1[C@@H](O)[C@@H](O)[C@@H](CO)O[C@H]1O
- alpha-L-iduronic acid (MNXM3634; chebi:43394), C6H10O7, charge 0, SMILES O=C(O)[C@@H]1O[C@@H](O)[C@H](O)[C@@H](O)[C@@H]1O
- sulfate (MNXM58; chebi:16189), O4S, charge -2, SMILES O=S(=O)([O-])[O-]
- Dermatan-Sulfate (MNXM737216; seedM:cpd26950), C54H76N3O56S4*3, charge -6, SMILES [*][NH2+][C@@H](CO[C@@H]1OC[C@@H](O[C@@H]2O[C@H](CO)[C@H](O)[C@H](O[C@@H]3O[C@H](CO)[C@H](O)[C@H](O[C@@H]4O[C@H](C(=O)[O-])[C@@H](O[C@@H]5O[C@H](CO)[C@H](OS(=O)(=O)[O-])[C@H](O[C@@H]6O[C@@H](C(=O)[O-])[C@@H](O[C@@H]7O[C@H](CO)[C@H](OS(=O)(=O)[O-])[C@H](O[C@@H]8O[C@@H](C(=O)[O-])[C@@H](O[*])[C@H](O)[C@H]8OS(=O)(=O)[O-])[C@H]7NC(C)=O)[C@H](O)[C@H]6OS(=O)(=O)[O-])[C@H]5NC(C)=O)[C@H](O)[C@H]4O)[C@H]3O)[C@H]2O)[C@H](O)[C@H]1O)C([*])=O

The same reaction in each source database:
- ModelSEED rxn42545: Dermatan-Sulfate = Sulfate + N-Acetyl-beta-D-galactosamine + IdoA
